Target: CTP synthase 1
Class: enzyme
Family: Nucleotide turnover
Genes: human CTPS1; mouse Ctps1; rat Ctps1

Ligands:
- compound 27 [PMID: 36449304] (inhibitor, inhibition; pIC50 7.6; mouse; PMID 36449304)
- compound 27 [PMID: 36449304] (inhibitor, inhibition; pIC50 7.5; human; PMID 36449304)
- compound 27 [PMID: 36449304] (inhibitor, inhibition; pIC50 7.6; rat; PMID 36449304)